Signalling pathways that control maintenance of BCSCsWnt binds its co-receptors: Frizzled (Fz) and LRP5/LRP6
Regulation of breast cancer stem cell features. Patrycja Czerwinska, et al. Contemp Oncol (Pozn). 2015;19(1A):A7-A15. PMC4322524, Fig. 1

Schematic representation of signalling pathways that control maintenance of BCSCsWnt binds its co-receptors: Frizzled (Fz) and LRP5/LRP6. Various molecules that interact with the receptors and GSK-3 and CK1 (casein kinase 1). In the presence of Wnt, β-catenin is stabilised and induces gene expression by complexing with various transcription factors such as TCF/LET. The Delta-like and the Jagged proteins produced by signal-sending cells serve as ligands for Notch receptors. Upon ligand binding, the receptor fragment is cleaved by TACE (TNF-α ADAM metalloprotease converting enzyme) then γ-secretase to create NICD (Notch intracellular domain), which translocates to the nucleus, forms a complex with transcription factors RBPJ and CSL (CBF1/Suppressor of Hairless/LAG-1), and activates the expression of target genes (f.e. Hes1 and Herp). Sonic Hedgehog (SHH) binds to a transmembrane protein Patched (PTCH), which constitutively represses Hh pathway activity through its interaction with a transmembrane protein Smoothened (SMO). Shh-bound PTCH activates SMO, and activated SMO releases GLI1 (Glioma-Associated Oncogene Homolog 1) from cytoplasmic sequestration, and, in turn, GLI1 translocates into the cell nucleus to regulate gene expression. Activation of TGF-β type I and type II receptors leads to activation of receptor kinases and phosphorylation of the R-Smads, forming a complex with co-Smad 4, which translocates to the nucleus

Text mining of the figure suggests these Homo sapiens genes: HES1, GDF5, GDF3, BMP8B, BMP7, WNT8A, WNT2, WNT3, WNT4, WNT8B, TGFB2, TGFB3, GDF2, BMP10, BMP15, HES5, LRP6, LRP5, WNT1, NOTCH2, NOTCH3, NOTCH1, PTCH2, PTCH1, SHH, TGFB1, WNT7B, HES7, GDF1, GDF7, WNT16, BMP6, BMP5, BMP4, BMP3, DVL2, DVL1, BMP2, BMP1, FZD9, GDF6, HES3, FZD4, WNT10B, FZD2, FZD10, FZD8, GLI1, GSK3B, WNT5A, WNT6, WNT7A, HES6, HES4, BMP8A, FZD6, FZD1, WNT11, NOTCH4, WNT9A, WNT9B, WNT10A, WNT5B, WNT3A, DVL3, AXIN1, FZD3, FZD7, APC, HES2, AXIN2, FZD5, HERPUD1, WNT2B, CTNNB1
